An enzyme

## Reaction
- 4-(2-carboxyphenyl)-4-oxobutanoyl-CoA = 1,4-dihydroxy-2-naphthoyl-CoA + H2O

## Reactions in KEGG
- 2-Succinylbenzoyl-CoA <=> 1,4-Dihydroxy-2-naphthoyl-CoA + H2O (R07263)
- 2-Succinylbenzoyl-CoA <=> 1,4-Dihydroxy-2-naphthoate + CoA (R04150)

## Substrates
- 4-(2-carboxyphenyl)-4-oxobutanoyl-CoA

## Products
- 1,4-dihydroxy-2-naphthoyl-CoA; H2O

## Pathways
- Ubiquinone and other terpenoid-quinone biosynthesis (map00130)
- Metabolic pathways (map01100)
- Biosynthesis of secondary metabolites (map01110)

This enzyme is 1,4-dihydroxy-2-naphthoyl-CoA synthase.
EC 4.1.3.36
Class: Lyases > Carbon-carbon lyases > Oxo-acid-lyases
Systematic name: 4-(2-carboxyphenyl)-4-oxobutanoyl-CoA dehydratase (cyclizing)
Also called: naphthoate synthase; 1,4-dihydroxy-2-naphthoate synthase; dihydroxynaphthoate synthase; o-succinylbenzoyl-CoA 1,4-dihydroxy-2-naphthoate-lyase (cyclizing); MenB; o-succinylbenzoyl-CoA dehydratase (cyclizing)

## Comment
- This enzyme is involved in the synthesis of 1,4-dihydroxy-2-naphthoate, a branch point metabolite leading to the biosynthesis of menaquinone (vitamin K2, in bacteria), phylloquinone (vitamin K1 in plants), and many plant pigments. The coenzyme A group is subsequently removed from the product by EC 3.1.2.28, 1,4-dihydroxy-2-naphthoyl-CoA hydrolase.

## Orthologs
- naphthoate synthase (menB, K01661): Arabidopsis ECHID; E. coli menB

## History
- EC 4.1.3.36 created 1992, modified 2010

## References
- Meganathan R and Bentley R. Menaquinone (vitamin K2) biosynthesis: conversion of o-succinylbenzoic acid to 1,4-dihydroxy-2-naphthoic acid by Mycobacterium phlei enzymes. J Bacteriol 140:92-8 (1979) PMID:500558
- Kolkmann R and Leistner E. 4-(2'-Carboxyphenyl)-4-oxobutyryl coenzyme A ester, an intermediate in vitamin K2 (menaquinone) biosynthesis. Z Naturforsch [C] 42:1207-14 (1987) PMID:2966501
- Johnson TW et al. Recruitment of a foreign quinone into the A(1) site of photosystem I. I. Genetic and physiological characterization of phylloquinone biosynthetic pathway mutants  in Synechocystis sp. pcc 6803. J Biol Chem 275:8523-30 (2000) PMID:10722690
- Truglio JJ et al. Crystal structure of Mycobacterium tuberculosis MenB, a key enzyme in vitamin K2 biosynthesis. J Biol Chem 278:42352-60 (2003) PMID:12909628
